1-deoxy-D-xylulose 5-phosphate biosynthesis in Shigella flexneri

Class: Metabolic intermediate biosynthesis

Sub-pathway: 1-deoxy-D-xylulose 5-phosphate from D-glyceraldehyde 3-phosphate and pyruvate
Step 1 of 1: 1-deoxy-D-xylulose-5-phosphate synthase, gene dxs (SF0357), UniProt Q83SG2, EC 2.2.1.7
  D-glyceraldehyde 3-phosphate + pyruvate + H(+) = 1-deoxy-D-xylulose 5-phosphate + CO2 [RHEA:12605]
  Cofactors: Mg(2+), thiamine diphosphate
  Function: Catalyzes the acyloin condensation reaction between C atoms 2 and 3 of pyruvate and glyceraldehyde 3-phosphate to yield 1-deoxy-D-xylulose-5-phosphate (DXP).
  Evidence for the pathway: by sequence model
